# Glutamate synthase [NADH] (glutamate synthase, GLT1, UniProt Q12680)

Organism: Saccharomyces cerevisiae S288C
EC: 1.4.1.14

## Reactions catalysed
L-Glutamine + Oxoglutaric acid + NADH => NAD + 2 L-Glutamic acid

## Function
Forms L-glutamate from L-glutamine and 2-oxoglutarate. Represents an alternative pathway to L-glutamate dehydrogenase for the biosynthesis of L-glutamate. Participates with glutamine synthetase in ammonia assimilation processes. The enzyme is specific for NADH, L-glutamine and 2-oxoglutarate.